Organism: Mus musculus

Ligands in cell-cell communication lists:
Pomc (Pro-opiomelanocortin): listed by Baccin 2020, Cain 2020, CellChatDB v2, CellTalkDB, ConnectomeDB2025, LIANA mouse consensus, NicheNet v1, OmniPath ligrecextra, Skelly 2018, Yuzwa 2016; MELANOCORTIN signalling; secreted signaling; KEGG: mmu04080; inferred from the human pair; stimulation; secreted ligand; curators' verdict: not expressed; PMID 11024027, 31009611, 30812013, 10493100, 11101306, 12165561, 8884876, 9058374, 20371771, 20694162
Agrp (Agouti-related protein): listed by Baccin 2020, Cain 2020, ConnectomeDB2025, LIANA mouse consensus, NicheNet v1, OmniPath ligrecextra, Skelly 2018, Yuzwa 2016; inferred from the human pair; inhibition; secreted ligand; curators' verdict: not expressed; PMID 10318826, 11747427, 12815165, 9299416, 9311920, 9893984, 20371771
Npy (Pro-neuropeptide Y): listed by Baccin 2020, Cain 2020, LIANA mouse consensus, NicheNet v1, OmniPath ligrecextra, Skelly 2018; predicted; secreted ligand; curators' verdict: not expressed; PMID 12015205
a: listed by Baccin 2020, ConnectomeDB2025, LIANA mouse consensus, NicheNet v1, Skelly 2018; inferred from the human pair; other ligand; curators' verdict: not expressed; PMID 9058374
Adcyap1 (Pituitary adenylate cyclase-activating polypeptide): listed by NicheNet v1; predicted
Adm (Pro-adrenomedullin): listed by NicheNet v1; predicted
Adm2 (Protein ADM2): listed by NicheNet v1; predicted
Asip (Agouti-signaling protein): listed by OmniPath ligrecextra; inhibition; PMID 9058374, 20371771
Avp (Vasopressin-neurophysin 2-copeptin): listed by NicheNet v1; predicted
Calca (Calcitonin gene-related peptide 1): listed by NicheNet v1; predicted
Calcb (Calcitonin gene-related peptide 2): listed by NicheNet v1; predicted
Cga (Glycoprotein hormones alpha chain): listed by NicheNet v1; predicted
Crh (Corticotropin-releasing hormone): listed by NicheNet v1; predicted
Fshb (Follitropin subunit beta): listed by NicheNet v1; predicted
Gcg (Pro-glucagon): listed by NicheNet v1; predicted
Ghrh (Somatoliberin): listed by NicheNet v1; predicted
Gip (Gastric inhibitory polypeptide): listed by NicheNet v1; predicted
Iapp (Islet amyloid polypeptide): listed by NicheNet v1; predicted
Insl3 (Insulin-like 3): listed by NicheNet v1; predicted
Lcn2 (Neutrophil gelatinase-associated lipocalin): listed by ConnectomeDB2025; PMID 28273060
Lhb (Lutropin subunit beta): listed by NicheNet v1; predicted
Nps (Neuropeptide S): listed by NicheNet v1; predicted
Pard3 (Partitioning defective 3 homolog): listed by Cain 2020
Pth (Parathyroid hormone): listed by NicheNet v1; predicted
Pth2 (Tuberoinfundibular peptide of 39 residues): listed by NicheNet v1; predicted
Pthlh (Parathyroid hormone-related protein): listed by NicheNet v1; predicted
Rln1 (Prorelaxin 1): listed by NicheNet v1; predicted
Rln3 (Relaxin-3): listed by NicheNet v1; predicted
Sct (Secretin): listed by NicheNet v1; predicted
Tshb (Thyrotropin subunit beta): listed by NicheNet v1; predicted
Vip (VIP peptides): listed by NicheNet v1; predicted

Receptor: Mc4r
Protein name: Melanocortin receptor 4